fenofibrate
Type: synthetic organic, approved drug

Targets:
- fatty acid binding protein 1 [Fabp1] (inhibitor, inhibition; pKi 7.6; rat; PMID 18533710)
- Peroxisome proliferator-activated receptor-α [PPARA] (agonist, selective; pEC50 4.5; human; PMID 15293980)